VN1R2 (Homo sapiens): relations recorded in Comparative Toxicogenomics Database

VN1R2 is affected by N,N-diethyl-m-toluamide [PMID 27091632]; benzo[a]pyrene [PMID 27901495]; bisphenol A [PMID 31601247]; cadmium dichloride [PMID 21457566]; dimethyl sulfoxide [PMID 24834073]; fipronil [PMID 27091632].